SynGO synapse annotation of Cdh8
GO-CAM causal activity model. Organism: Mus musculus.
Rationale: Data in Figure 7 shows live cell labelling with CDH-8 antibodies co-localizes with pre (vGlut) and post synaptic (SynGAP) antigens in cortical neurons in culture. Figure 7C to F indicate CDH-8 immunogold labelling at asymmetrical glutamatergic synapses. The antibodies are subjected to some basic characterization but s the authors point out they lack the quantification to define is the labelling is predominantly pre or post synaptic. 21/8/2017 Pim - membrane association inferred from TM domain.. Experimental description: Materials and methods:Figure 7 A and B contains cortical culture staining "Cortical neurons were cultured from E 18.5 Sprague- Dawley Rats. In addition immunogold EM in Figure 7C-F is performed on sections of dorsal striatum "sections through P30 mouse striatum were prepared for electron microscopy". 21/8/2017 Pim - Species selection based on EM pictures --> mouse

Annotated activities:
1. activity of Cdh8 [cell-based assay, confocal microscopy, electron microscopy, immunodetection assay: PMID 25158904]
   occurs in: synaptic membrane (part of glutamatergic synapse (part of cerebral cortex)) [PMID 25158904]
2. activity of Cdh8 [cell-based assay, confocal microscopy, electron microscopy, immunodetection assay: PMID 25158904]
   occurs in: synaptic membrane (part of glutamatergic synapse (part of striatum)) [PMID 25158904]

Gene products: Cdh8